polb (ZFIN:ZDB-GENE-040830-1)
GO-CAM causal activity model. Organism: Danio rerio.

Annotated activities:
- polb has DNA-directed DNA polymerase activity [direct assay: PMID 22018137]